hsa-miR-25-3p
Homo sapiens, miRTarBase

Content: experimentally tested microRNA to target interactions; genes are those of the organism named

Repressed targets with strong evidence (37):
- ATP2A2 (ATPase sarcoplasmic/endoplasmic reticulum Ca2+ transporting 2): In situ hybridization, Luciferase reporter assay, qRT-PCR, Western blot (site AUUGCAC, UUCGAAU); PMID 24670661
- BCL2L11 (BCL2 like 11): Luciferase reporter assay, Microarray, Western blot; Luciferase reporter assay, Microarray, qRT-PCR, Western blot; Luciferase reporter assay, qRT-PCR, Western blot (site UUGCCACUUUACUUGUGCAAUA); Flow, Luciferase reporter assay, qRT-PCR, Western blot; Luciferase reporter assay, Microarray, Western blot, qRT-PCR, Other, Flow, PAR-CLIP, HITS-CLIP; PMID 18328430, 19422085, 22076535, 23028803, 19486339, 19815577
- BTG2 (BTG anti-proliferation factor 2): PAR-CLIP, luciferasereporterassay, westernblotting, qrt-pcr; PMID 32692910
- CBR3-AS1 (CBR3 antisense RNA 1): Immunohistochemistry (IHC), Luciferase reporter assay, qRT-PCR, Western blotting; PMID 33494806
- CCL26 (C-C motif chemokine ligand 26): Luciferase reporter assay, qRT-PCR, Western blot (site CGTCCTTTGAACCTGTGCAATA, CGTCCTTTGAACCT); PMID 22431589
- CDH1 (cadherin 1): Luciferase reporter assay, qRT-PCR, Western blot; PMID 22450326
- CDKN1C (cyclin dependent kinase inhibitor 1C): qRT-PCR, Luciferase reporter assay, Western blot; PMID 19153141
- CPEB1 (cytoplasmic polyadenylation element binding protein 1): Luciferase reporter assay (site CCCCAGCAGUGCCUUGUGCAAUGUGA); PMID 25923408
- CYP2B6 (cytochrome P450 family 2 subfamily B member 6): EMSA, Luciferase reporter assay, qRT-PCR, Western blot; PMID 27311985
- DHFR (dihydrofolate reductase): Luciferase reporter assay, qRT-PCR, Western blot; PMID 28188287
- DSC2 (desmocollin 2): Luciferase reporter assay, Western blot; PMID 23836524
- ERBB2 (erb-b2 receptor tyrosine kinase 2): Luciferase reporter assay, qRT-PCR, Western blot (site UUUGUACCUAUAUUGTGCAATA, UUUGUACCUAUAUUATCCGAGA); PMID 25043310
- EZH2 (enhancer of zeste 2 polycomb repressive complex 2 subunit): Luciferase reporter assay, qRT-PCR, Western blot (site GUACCAGUGAAUUUUUGCAAUAA); PMID 22399519
- FBXW7 (F-box and WD repeat domain containing 7): Luciferase reporter assay, qRT-PCR, Western blot (site UUUCUUAUAACUUAAGUGCAAUA, UUUCUUAUAACUUAAAUCCGGUA); Western blot, Immunofluorescence, Immunohistochemistry (site GUGCAAU); Luciferase reporter assay, Western blot (site GUGCAAU, GAGGAUU); Luciferase reporter assay, qRT-PCR, Western blot, Immunofluorescence, Immunohistochemistry (site UCUAAAUCAAACCAGGUGCAAUU, UUUCUUAUAACUUAAGUGCAAUA); Luciferase reporter assay, qRT-PCR, Western blot, Immunofluorescence, Immunohistochemistry; PMID 25944166, 25512615, 26464659, 34278448, 33886022
- HAND2 (heart and neural crest derivatives expressed 2): Luciferase reporter assay (site UCCGGUUAUUUAUGUGCAAUU); PMID 24161931
- KAT2B (lysine acetyltransferase 2B): Western blot, Luciferase reporter assay; PMID 18728182
- KLF4 (KLF transcription factor 4): Western blot; Luciferase reporter assay (site ACUGUGGUUUCAGAUGUGCAAUAAU); PMID 19541842, 25923408
- LATS2 (large tumor suppressor kinase 2): Luciferase reporter assay, qRT-PCR, Western blot (site UGAUGAGAAAUCUCUGUGCAAUA, UGAUGAGAAAUCUCUCACGUUUA); PMID 25824045
- MAP2K4 (mitogen-activated protein kinase kinase 4): Western blot; Other, PAR-CLIP, Western blot; PMID 27353001, 19861690
- MDM2 (MDM2 proto-oncogene): Luciferase reporter assay, qRT-PCR, Western blot (site AAAACTTTAAAAGAAGTGCAATT, GGCTGGAGTACAGTGGTGCAATC); PMID 22431589
- MTF1 (metal regulatory transcription factor 1): Luciferase reporter assay, Western blotting, qRT-PCR, Immunocytochemistry (ICC); PMID 33313245
- NEUROD1 (neuronal differentiation 1): Luciferase reporter assay, Western blotting (site AAACUCUCAUGCAGUUGCAAUAA); PMID 35194770
- PPID (peptidylprolyl isomerase D): Luciferase reporter assay, Western blotting, qRT-PCR, Immunoprecipitaion (IP) (site GUUGAUUG-UAUAAAUGCAAUA); PMID 36276499
- PRMT5 (protein arginine methyltransferase 5): Western blot; PMID 18694959
- PTEN (phosphatase and tensin homolog): Luciferase reporter assay (site GTTCTAGAAATTTTGTGCAATA, GTTCTAGAAATTTTGAGGATTA); Luciferase reporter assay, westernblotting, qrt-pcr, microarray; PMID 20388916, 32319540
- RECK (reversion inducing cysteine rich protein with kazal motifs): Luciferase reporter assay, qRT-PCR, Western blot (site UAUAAAUGUCUUUAAUGCAAUAU, UAUAAAUGUCUUUAAUCCUAAAU); PMID 24078004
- REV3L (REV3 like, DNA directed polymerase zeta catalytic subunit): Luciferase reporter assay; PMID 22349819
- RGS3 (regulator of G protein signaling 3): Luciferase reporter assay, qRT-PCR, Western blot; PMID 26416661
- SEMA4C (semaphorin 4C): Luciferase reporter assay, qRT-PCR, Western blot; PMID 27743413
- SMAD5 (SMAD family member 5): Immunoprecipitaion (IP), Luciferase reporter assay, Western blotting (site AAACACUGCAAUU); PMID 32346990
- SMAD7 (SMAD family member 7): Luciferase reporter assay (site CAUUAUUUAUGUAUUGUGCAAUG); Luciferase reporter assay, qRT-PCR, Western blot; PMID 23435373, 22286770
- TCEAL1 (transcription elongation factor A like 1): Flow, Luciferase reporter assay, qRT-PCR, Western blot; PMID 23028803
- TGFBR2 (transforming growth factor beta receptor 2): Luciferase reporter assay, qRT-PCR, Western blotting (site uguaGCUCUGAUGAGUGCAAUg); PMID 33070258
- TNFSF10 (TNF superfamily member 10): Western blot; PMID 27353001
- TP53 (tumor protein p53): Luciferase reporter assay, qRT-PCR, Western blot (site CUUUGAACCCUUGCUUGCAAUAG); PMID 20935678
- TWIST1 (twist family bHLH transcription factor 1): Luciferase reporter assay, qRT-PCR, Western blotting (site CUUUGUAUAUUUUUCUGCAAUAA); PMID 33070258
- WDR4 (WDR4 tRNA N7-guanosine methyltransferase non-catalytic subunit): Luciferase reporter assay, qRT-PCR, Western blot; PMID 21953056

Weak evidence from CLASH, PMID 23622248 (166):
HSPA8, PDGFRL, NOL12, PHTF1, DNM1L, HSPA1B, MBD1, DCTN1, ARPC3, PHKA1, DEAF1, HYAL1, SNTB2, ZNF682, NSMAF, NPM1, NVL, PSMB4, PRRC2A, EMD, CTNNBL1, TUSC3, PALS2, SETD1B, ADAMTSL1,
TRAP1, GPBP1, SMAP2, EXOC6B, DHX9, GPR157, CEP170B, COPS3, NRN1, TUBB, TMUB1, ACTL6A, BPTF, RPS3A, H2AC18, RBM27, TRAPPC2, EIF5A, WDR11, PARL, DKK4, ANKIB1, CEP85, PKDCC, STAG1,
SLC12A4, EIF5A2, NHP2, CABIN1, NSMCE3, SLC4A7, ELF4, AP3M1, CLIC1, TSLIG1, EP300, RPL7A, HMBS, CHRAC1, SEMA4D, EIF4B, FNBP1, KCTD15, ROBO1, DDX23, RPL26, PGRMC1, RPS28, ZNF557, RNGTT,
SRPRA, DENND4A, SYNPR, CRYBG1, UBAP2L, CCNE2, UBR1, ARPC5L, TSHZ3, RCOR1, NDE1, EIF4G2, DPH7, ZDHHC8, BZW1, DENND5A, ZNF346, RPS14, SERTAD3, NAT1, IFT54, CNOT11, C2CD5, SREBF1, RPSA,
CTC1, ACSS1, STING1, KATNB1, PELO, SRRM2, LOXHD1, XPC, CCDC186, ASS1, PDK2, AGO1, VMP1, CLSPN, PRKAR1A, BTBD7, H2BC18, STXBP1, MLEC, ANKRD18A, TUBGCP4, TUBB4B, CFAP184, EME2, FNDC3B,
YBX1, SNPH, DDX49, RYR2, TSFM, SMAP1, PEX5, TNPO2, HSP90AA1, TLN1, CHCHD10, NDUFAF3, RAPGEF1, RNASEH2A, ITM2B, SBNO2, EZR, ATN1, PCDH7, GAPDH, PDXP, FECH, PLEKHA5, ITGB1, SCAF4,
NOTCH2, KIF23, MARCHF6, PRPF8, ARHGAP17, ACP1, SSRP1, EEF1A1, SUPT16H, TVP23B, CTSE, ETFA, CDK4, ANXA11, HNRNPA1, PHB2

Weak evidence from HITS-CLIP, PMID 19536157 (7):
G2E3, MED7, MRPS16, MUC21, OSMR, PER2, SHE

Weak evidence from HITS-CLIP, PMID 21572407 (1):
PPP1R3D

Weak evidence from HITS-CLIP, PMID 23313552 (9):
- ZNF267 (zinc finger protein 267)
- GATAD2B (GATA zinc finger domain containing 2B)
- LAX1 (lymphocyte transmembrane adaptor 1)
- DAND5 (DAN domain BMP antagonist family member 5)
- MCF2L2 (MCF.2 cell line derived transforming sequence-like 2)
- PNO1 (partner of NOB1 homolog)
- PLXNA3 (plexin A3)
- AGMAT (agmatinase (putative))
- NARF (nuclear prelamin A recognition factor)

Weak evidence from HITS-CLIP, PMID 23706177 (3):
EIF4EBP1, PRXL2C, RBM28

Weak evidence from HITS-CLIP, PMID 23824327 (14):
CCDC171 CFAP263 OTUD7B ESRP1 ZDHHC5 SH2B3 ALG14 ENTHD1 ORAI2 FKBP9 PELP1 POLQ FASLG YIPF4

Weak evidence from HITS-CLIP, PMID 27418678 (2):
TRMT2B ACTC1

Weak evidence from HITS-CLIP, PMID 28735896 (1):
UQCRFS1

Weak evidence from Immunofluorescence, Microarray, qRT-PCR, PMID 28059478 (1):
- COL1A2 (collagen type I alpha 2 chain)

Weak evidence from Microarray, PMID 22995316 (1):
ANKRD24

Weak evidence from PAR-CLIP, HITS-CLIP, PMID 21572407 (1):
LONRF3

Weak evidence from PAR-CLIP, PMID 20371350 (19):
BMAL2, NF2, BAK1, GNAQ, RNF4, ZNF277, C5orf24, RNF44, ATOX1, TMEM41A, PRRC2B, TLR3, HOXA13, C11orf24, GPBP1L1, TEF, FMN1, CPEB3, SRFBP1

Weak evidence from PAR-CLIP, PMID 21572407 (72):
- AEN (apoptosis enhancing nuclease)
- AGBL5 (AGBL carboxypeptidase 5)
- AKAP10 (A-kinase anchoring protein 10)
- AP5Z1 (adaptor related protein complex 5 subunit zeta 1)
- ARF1 (ARF GTPase 1)
- AURKA (aurora kinase A)
- BLTP3A (bridge-like lipid transfer protein family member 3A)
- BMPR1A (bone morphogenetic protein receptor type 1A)
- CDK5R1 (cyclin dependent kinase 5 regulatory subunit 1)
- CIDEC (cell death inducing DFFA like effector c)
- CLN8 (CLN8 transmembrane ER and ERGIC protein)
- CLTA (clathrin light chain A)
- CNEP1R1 (CTD nuclear envelope phosphatase 1 regulatory subunit 1)
- CNNM4 (cyclin and CBS domain divalent metal cation transport mediator 4)
- ELOA (elongin A)
- EXOC5 (exocyst complex component 5)
- FNIP1 (folliculin interacting protein 1)
- GATA6 (GATA binding protein 6)
- GEMIN2 (gem nuclear organelle associated protein 2)
- GTF2E1 (general transcription factor IIE subunit 1)
- HMGA2 (high mobility group AT-hook 2)
- HOXC8 (homeobox C8)
- KIAA1958 (KIAA1958)
- KIF5B (kinesin family member 5B)
- KLHDC10 (kelch domain containing 10)
- KLHL27 (kelch like family member 27)
- LETM1 (leucine zipper and EF-hand containing transmembrane protein 1)
- LHFPL2 (LHFPL tetraspan subfamily member 2)
- MED19 (mediator complex subunit 19)
- MED29 (mediator complex subunit 29)
- MRO (maestro)
- MYLIP (myosin regulatory light chain interacting protein)
- MYZAP (myocardial zonula adherens protein)
- NFYB (nuclear transcription factor Y subunit beta)
- NPY4R (neuropeptide Y receptor Y4)
- NUCKS1 (nuclear casein kinase and cyclin dependent kinase substrate 1)
- NUFIP2 (nuclear FMR1 interacting protein 2)
- NUP43 (nucleoporin 43)
- PAIP1 (poly(A) binding protein interacting protein 1)
- PAX9 (paired box 9)
- PDZD8 (PDZ domain containing 8)
- PGAM4 (phosphoglycerate mutase family member 4)
- PHLPP2 (PH domain and leucine rich repeat protein phosphatase 2)
- PIP5K1C (phosphatidylinositol-4-phosphate 5-kinase type 1 gamma)
- PMEPA1 (prostate transmembrane protein, androgen induced 1)
- PPP1R37 (protein phosphatase 1 regulatory subunit 37)
- PRRG4 (proline rich and Gla domain 4)
- PTGR3 (prostaglandin reductase 3)
- RAB3D (RAB3D, member RAS oncogene family)
- REL (REL proto-oncogene, NF-kB subunit)
- SESN3 (sestrin 3)
- SLX4 (SLX4 structure-specific endonuclease subunit)
- SMARCA5 (SNF2 related chromatin remodeling ATPase 5)
- SMU1 (SMU1 DNA replication regulator and spliceosomal factor)
- SPCS3 (signal peptidase complex subunit 3)
- SPRYD4 (SPRY domain containing 4)
- SZRD1 (SUZ RNA binding domain containing 1)
- TBC1D8 (TBC1 domain family member 8)
- TOR4A (torsin family 4 member A)
- TRIM36 (tripartite motif containing 36)
- UCK2 (uridine-cytidine kinase 2)
- USP28 (ubiquitin specific peptidase 28)
- VMA21 (vacuolar ATPase assembly factor VMA21)
- VPS4B (vacuolar protein sorting 4 homolog B)
- WDR81 (WD repeat domain 81)
- ZFYVE21 (zinc finger FYVE-type containing 21)
- ZNF417 (zinc finger protein 417)
- ZNF460 (zinc finger protein 460)
- ZNF598 (zinc finger protein 598, E3 ubiquitin ligase)
- ZNF695 (zinc finger protein 695)
- ZNF75A (zinc finger protein 75A)
- ZSCAN12 (zinc finger and SCAN domain containing 12)

Weak evidence from PAR-CLIP, PMID 22012620 (19):
ANP32E CCSER2 EIF4EBP2 ERGIC2 GALNT7 GFPT2 GOLGA3 GRAMD4 GULP1 LCOR PTAR1 SLC39A14 SLC7A11 SOX11 TOB1 WASL ZFC3H1 ZNF24 ZNF772

Weak evidence from PAR-CLIP, PMID 22100165 (3):
- FKBP1A (FKBP prolyl isomerase 1A)
- FOXN2 (forkhead box N2)
- PPIC (peptidylprolyl isomerase C)

Weak evidence from PAR-CLIP, PMID 22291592 (1):
UBXN4

Weak evidence from PAR-CLIP, PMID 23446348 (44):
- ARID1B (AT-rich interaction domain 1B)
- ASGR2 (asialoglycoprotein receptor 2)
- BCAT1 (branched chain amino acid transaminase 1)
- BMP8A (bone morphogenetic protein 8a)
- C1orf35 (chromosome 1 open reading frame 35)
- CNIH1 (cornichon family member 1)
- CNOT2 (CCR4-NOT transcription complex subunit 2)
- COX20 (cytochrome c oxidase assembly factor COX20)
- CPEB4 (cytoplasmic polyadenylation element binding protein 4)
- CTDSPL (CTD small phosphatase like)
- DDIT4 (DNA damage inducible transcript 4)
- DDX3X (DEAD-box helicase 3 X-linked)
- DUSP5 (dual specificity phosphatase 5)
- EID2B (EP300 interacting inhibitor of differentiation 2B)
- GID4 (GID complex subunit 4 homolog)
- GOLGA8B (golgin A8 family member B)
- GOLGA8IP (golgin A8 family member I, pseudogene)
- GOLGA8J (golgin A8 family member J)
- GTF2A1 (general transcription factor IIA subunit 1)
- INCENP (inner centromere protein)
- IRGQ (immunity related GTPase Q)
- KLHL15 (kelch like family member 15)
- MAP1B (microtubule associated protein 1B)
- MOAP1 (modulator of apoptosis 1)
- NIBAN1 (niban apoptosis regulator 1)
- NRAS (NRAS proto-oncogene, GTPase)
- PAWR (pro-apoptotic WT1 regulator)
- PCMTD1 (protein-L-isoaspartate (D-aspartate) O-methyltransferase domain containing 1)
- PURG (purine rich element binding protein G)
- RPL9 (ribosomal protein L9)
- RSBN1 (round spermatid basic protein 1)
- SLC25A32 (solute carrier family 25 member 32)
- SLC25A36 (solute carrier family 25 member 36)
- TENT4A (terminal nucleotidyltransferase 4A)
- TMF1 (TATA element modulatory factor 1)
- TPPP (tubulin polymerization promoting protein)
- TRAM2 (translocation associated membrane protein 2)
- TULP4 (TUB like protein 4)
- XKR7 (XK related 7)
- ZFP62 (ZFP62 zinc finger protein)
- ZIC5 (Zic family zinc finger 5)
- ZNF134 (zinc finger protein 134)
- ZNF264 (zinc finger protein 264)
- ZNF354B (zinc finger protein 354B)

Weak evidence from PAR-CLIP, PMID 23592263 (44):
- GOLGA8A (golgin A8 family member A)
- FGF2 (fibroblast growth factor 2)
- BAZ2B (bromodomain adjacent to zinc finger domain 2B)
- PTGES2 (prostaglandin E synthase 2)
- MCOLN2 (mucolipin TRP cation channel 2)
- OPA3 (outer mitochondrial membrane lipid metabolism regulator OPA3)
- KIAA1586 (KIAA1586)
- SLC33A1 (solute carrier family 33 member 1)
- NLRP9 (NLR family pyrin domain containing 9)
- HIVEP1 (HIVEP zinc finger 1)
- CYP2C19 (cytochrome P450 family 2 subfamily C member 19)
- RBFOX2 (RNA binding fox-1 homolog 2)
- ITPR1 (inositol 1,4,5-trisphosphate receptor type 1)
- CEP20 (centrosomal protein 20)
- TXLNA (taxilin alpha)
- PARD6B (par-6 family cell polarity regulator beta)
- DDI2 (DDI proteasomal shuttling factor 2)
- ZC3HAV1L (ZC3HAV1 like)
- SNRPD1 (small nuclear ribonucleoprotein D1 polypeptide)
- ZNRF3 (zinc and ring finger 3)
- CASKIN1 (CASK interacting protein 1)
- GM2A (ganglioside GM2 activator)
- EIF1 (eukaryotic translation initiation factor 1)
- TWF1 (twinfilin actin binding protein 1)
- MRPS21 (mitochondrial ribosomal protein S21)
- POFUT4 (protein O-fucosyltransferase 4)
- CDC5L (cell division cycle 5 like)
- EDEM1 (ER degradation enhancing alpha-mannosidase like protein 1)
- H3-3B (H3.3 histone B)
- TMEM239 (transmembrane protein 239)
- INSIG1 (insulin induced gene 1)
- MKNK2 (MAPK interacting serine/threonine kinase 2)
- TNFRSF13C (TNF receptor superfamily member 13C)
- SOX4 (SRY-box transcription factor 4)
- PLEKHA1 (pleckstrin homology domain containing A1)
- ZBTB8B (zinc finger and BTB domain containing 8B)
- TAF8 (TATA-box binding protein associated factor 8)
- CNOT4 (CCR4-NOT transcription complex subunit 4)
- MFF (mitochondrial fission factor)
- DNAJB9 (DnaJ heat shock protein family (Hsp40) member B9)
- IL6ST (interleukin 6 cytokine family signal transducer)
- H3-5 (H3.5 histone)
- TOR1B (torsin family 1 member B)
- ATF7IP (activating transcription factor 7 interacting protein)

Weak evidence from PAR-CLIP, PMID 24398324 (9):
ABCF2, BCL11B, BLTP1, CIC, ITPRID2, RRN3, SLC12A5, UBE2Z, ZDHHC21

Weak evidence from PAR-CLIP, PMID 26701625 (28):
AMD1, AP3S2, ARPIN-AP3S2, C17orf75, CAPZB, CCNB1, CD180, CD226, CHST1, CYTH2, DUS2, F11R, GUF1, HP1BP3, ITGB8, KCNC4, LILRA2, MTMR10, NUGGC, PIK3CD, PRPS1, RAD51, RBPJ, SUPT7L, TIRAP,
TSPAN31, ZNF317, ZNF850

Weak evidence from PAR-CLIP, PMID 27292025 (42):
- APOBEC3F (apolipoprotein B mRNA editing enzyme catalytic subunit 3F)
- ARGFX (arginine-fifty homeobox)
- B4GALT7 (beta-1,4-galactosyltransferase 7)
- C1GALT1C1 (C1GALT1 specific chaperone 1)
- CAD (carbamoyl-phosphate synthetase 2, aspartate transcarbamylase, and dihydroorotase)
- CARD6 (caspase recruitment domain family member 6)
- CYP20A1 (cytochrome P450 family 20 subfamily A member 1)
- CYRIA (CYFIP related Rac1 interactor A)
- DENND2C (DENN domain containing 2C)
- DYNC1LI2 (dynein cytoplasmic 1 light intermediate chain 2)
- FBXW2 (F-box and WD repeat domain containing 2)
- FLCN (folliculin)
- GCNT3 (glucosaminyl (N-acetyl) transferase 3, mucin type)
- GGCX (gamma-glutamyl carboxylase)
- IFITM1 (interferon induced transmembrane protein 1)
- NCAPG2 (non-SMC condensin II complex subunit G2)
- NKAP (NFKB activating protein)
- OR2A4 (olfactory receptor family 2 subfamily A member 4)
- PCBD2 (pterin-4 alpha-carbinolamine dehydratase 2)
- PGPEP1 (pyroglutamyl-peptidase I)
- PKNOX1 (PBX/knotted 1 homeobox 1)
- RANBP6 (RAN binding protein 6)
- RBMS2 (RNA binding motif single stranded interacting protein 2)
- RLIM (ring finger protein, LIM domain interacting)
- RPL23 (ribosomal protein L23)
- RPL24 (ribosomal protein L24)
- SASH1 (SAM and SH3 domain containing 1)
- SPATS2L (spermatogenesis associated serine rich 2 like)
- STAT2 (signal transducer and activator of transcription 2)
- TANK (TRAF family member associated NFKB activator)
- TATDN3 (TatD DNase domain containing 3)
- TMEM184B (transmembrane protein 184B)
- TMEM33 (transmembrane protein 33)
- TMEM44 (transmembrane protein 44)
- TXNDC15 (thioredoxin domain containing 15)
- UGDH (UDP-glucose 6-dehydrogenase)
- VHLL (VHL like)
- ZBTB34 (zinc finger and BTB domain containing 34)
- ZDHHC24 (zDHHC palmitoyltransferase 24)
- ZNF157 (zinc finger protein 157)
- ZNF383 (zinc finger protein 383)
- ZNF607 (zinc finger protein 607)

Weak evidence from TRAP, PMID 24510096 (1):
MYC
